Benzoquinones
Mus musculus, Comparative Toxicogenomics Database, MeSH D016227

Benzoquinones analog results in increased expression of protein:
- Gclc, Gclm, Gsta1, Hmox1, Nqo1 (PMID 21651925)

Benzoquinones results in increased activity of protein:
- Cat, Nqo1 (PMID 3127038)

Benzoquinones results in increased expression of mRNA:
- Cat (PMID 3127038)

Interactions in context:
- CAT protein affects the susceptibility to Benzoquinones (PMID 3127038)
- Benzoquinones analog binds to and results in increased metabolism of KEAP1 protein (PMID 21651925)
- Benzoquinones analog results in increased activity of and affects the localization of NFE2L2 protein (PMID 21651925)
- NFE2L2 protein results in decreased susceptibility to Benzoquinones analog (PMID 21651925)
- NQO1 protein affects the susceptibility to Benzoquinones (PMID 3127038)
